manganese chloride (part 7 of 21)
Homo sapiens, Comparative Toxicogenomics Database, MeSH C025340

- [manganese chloride results in increased abundance of Manganese] which results in decreased expression of FGFR1 mRNA (PMID 39836092)
- [[sodium arsenite results in increased abundance of Arsenic] co-treated with [manganese chloride results in increased abundance of Manganese]] results in decreased expression of FHDC1 mRNA (PMID 39836092)
- [[sodium arsenite results in increased abundance of Arsenic] co-treated with [manganese chloride results in increased abundance of Manganese]] results in decreased expression of FHL2 mRNA (PMID 39836092)
- [manganese chloride results in increased abundance of Manganese] which results in increased expression of FHL3 mRNA (PMID 39836092)
- [[sodium arsenite results in increased abundance of Arsenic] co-treated with [manganese chloride results in increased abundance of Manganese]] results in increased expression of FHL3 mRNA (PMID 39836092)
- [[sodium arsenite results in increased abundance of Arsenic] co-treated with [manganese chloride results in increased abundance of Manganese]] results in decreased expression of FHOD1 mRNA (PMID 39836092)
- [[sodium arsenite results in increased abundance of Arsenic] co-treated with [manganese chloride results in increased abundance of Manganese]] results in decreased expression of FIBP mRNA (PMID 39836092)
- [manganese chloride results in increased abundance of Manganese] which results in decreased expression of FIG4 mRNA (PMID 39836092)
- [[sodium arsenite results in increased abundance of Arsenic] co-treated with [manganese chloride results in increased abundance of Manganese]] results in decreased expression of FIG4 mRNA (PMID 39836092)
- [[sodium arsenite results in increased abundance of Arsenic] co-treated with [manganese chloride results in increased abundance of Manganese]] results in decreased expression of FIGNL1 mRNA (PMID 39836092)
- [manganese chloride results in increased abundance of Manganese] which results in increased expression of FILIP1L mRNA (PMID 39836092)
- [[sodium arsenite results in increased abundance of Arsenic] co-treated with [manganese chloride results in increased abundance of Manganese]] results in decreased expression of FIRRM mRNA (PMID 39836092)
- [[sodium arsenite results in increased abundance of Arsenic] co-treated with [manganese chloride results in increased abundance of Manganese]] results in increased expression of FJX1 mRNA (PMID 39836092)
- [manganese chloride results in increased abundance of Manganese] which results in increased expression of FKBP14 mRNA (PMID 39836092)
- [[sodium arsenite results in increased abundance of Arsenic] co-treated with [manganese chloride results in increased abundance of Manganese]] results in increased expression of FKBP14 mRNA (PMID 39836092)
- [manganese chloride results in increased abundance of Manganese] which results in increased expression of FKBP15 mRNA (PMID 39836092)
- [manganese chloride results in increased abundance of Manganese] which results in increased expression of FKBP4 mRNA (PMID 39836092)
- [[sodium arsenite results in increased abundance of Arsenic] co-treated with [manganese chloride results in increased abundance of Manganese]] results in increased expression of FKBP4 mRNA (PMID 39836092)
- [[sodium arsenite results in increased abundance of Arsenic] co-treated with [manganese chloride results in increased abundance of Manganese]] results in decreased expression of FKBP8 mRNA (PMID 39836092)
- [manganese chloride results in increased abundance of Manganese] which results in increased expression of FKBPL mRNA (PMID 39836092)
- [[sodium arsenite results in increased abundance of Arsenic] co-treated with [manganese chloride results in increased abundance of Manganese]] results in increased expression of FLAD1 mRNA (PMID 39836092)
- [[sodium arsenite results in increased abundance of Arsenic] co-treated with [manganese chloride results in increased abundance of Manganese]] results in decreased expression of FLNB mRNA (PMID 39836092)
- [manganese chloride results in increased abundance of Manganese] which results in decreased expression of FLOT2 mRNA (PMID 39836092)
- [[sodium arsenite results in increased abundance of Arsenic] co-treated with [manganese chloride results in increased abundance of Manganese]] results in decreased expression of FLOT2 mRNA (PMID 39836092)
- [manganese chloride results in increased abundance of Manganese] which results in decreased expression of FLT1 mRNA (PMID 39836092)
- [[sodium arsenite results in increased abundance of Arsenic] co-treated with [manganese chloride results in increased abundance of Manganese]] results in decreased expression of FLYWCH1 mRNA (PMID 39836092)
- [manganese chloride results in increased abundance of Manganese] which results in increased expression of FLYWCH2 mRNA (PMID 39836092)
- [[sodium arsenite results in increased abundance of Arsenic] co-treated with [manganese chloride results in increased abundance of Manganese]] results in increased expression of FMN1 mRNA (PMID 39836092)
- [[sodium arsenite results in increased abundance of Arsenic] co-treated with [manganese chloride results in increased abundance of Manganese]] results in decreased expression of FN3KRP mRNA (PMID 39836092)
- [manganese chloride results in increased abundance of Manganese] which results in decreased expression of FNBP1L mRNA (PMID 39836092)
- [[sodium arsenite results in increased abundance of Arsenic] co-treated with [manganese chloride results in increased abundance of Manganese]] results in decreased expression of FNBP1L mRNA (PMID 39836092)
- [manganese chloride results in increased abundance of Manganese] which results in increased expression of FNBP4 mRNA (PMID 39836092)
- [[sodium arsenite results in increased abundance of Arsenic] co-treated with [manganese chloride results in increased abundance of Manganese]] results in decreased expression of FNIP2 mRNA (PMID 39836092)
- [[sodium arsenite results in increased abundance of Arsenic] co-treated with [manganese chloride results in increased abundance of Manganese]] results in increased expression of FNTA mRNA (PMID 39836092)
- [[sodium arsenite results in increased abundance of Arsenic] co-treated with [manganese chloride results in increased abundance of Manganese]] results in increased expression of FOSL1 mRNA (PMID 39836092)
- [manganese chloride results in increased abundance of Manganese] which results in increased expression of FOXB1 mRNA (PMID 39836092)
- [[sodium arsenite results in increased abundance of Arsenic] co-treated with [manganese chloride results in increased abundance of Manganese]] results in increased expression of FOXB1 mRNA (PMID 39836092)
- [[sodium arsenite results in increased abundance of Arsenic] co-treated with [manganese chloride results in increased abundance of Manganese]] results in increased expression of FOXC1 mRNA (PMID 39836092)
- [[sodium arsenite results in increased abundance of Arsenic] co-treated with [manganese chloride results in increased abundance of Manganese]] results in increased expression of FOXD1 mRNA (PMID 39836092)
- [manganese chloride results in increased abundance of Manganese] which results in increased expression of FOXF2 mRNA (PMID 39836092)
- [[sodium arsenite results in increased abundance of Arsenic] co-treated with [manganese chloride results in increased abundance of Manganese]] results in increased expression of FOXF2 mRNA (PMID 39836092)
- [manganese chloride results in increased abundance of Manganese] which results in decreased expression of FOXM1 mRNA (PMID 39836092)
- [[sodium arsenite results in increased abundance of Arsenic] co-treated with [manganese chloride results in increased abundance of Manganese]] results in decreased expression of FOXM1 mRNA (PMID 39836092)
- [manganese chloride results in increased abundance of Manganese] which results in increased expression of FOXN2 mRNA (PMID 39836092)
- [manganese chloride results in increased abundance of Manganese] which results in increased expression of FPGT mRNA (PMID 39836092)
- [manganese chloride results in increased abundance of Manganese] which results in increased expression of FRS3 mRNA (PMID 39836092)
- [manganese chloride results in increased abundance of Manganese] which results in increased expression of FSAF1 mRNA (PMID 39836092)
- [[sodium arsenite results in increased abundance of Arsenic] co-treated with [manganese chloride results in increased abundance of Manganese]] results in increased expression of FSD1 mRNA (PMID 39836092)
- [[sodium arsenite results in increased abundance of Arsenic] co-treated with [manganese chloride results in increased abundance of Manganese]] results in increased expression of FTH1 mRNA (PMID 39836092)
- [[sodium arsenite results in increased abundance of Arsenic] co-treated with [manganese chloride results in increased abundance of Manganese]] results in increased expression of FTL mRNA (PMID 39836092)
- [manganese chloride results in increased abundance of Manganese] which results in increased expression of FUBP1 mRNA (PMID 39836092)
- [[sodium arsenite results in increased abundance of Arsenic] co-treated with [manganese chloride results in increased abundance of Manganese]] results in increased expression of FUBP1 mRNA (PMID 39836092)
- [manganese chloride results in increased abundance of Manganese] which results in decreased expression of FUT8 mRNA (PMID 39836092)
- [[sodium arsenite results in increased abundance of Arsenic] co-treated with [manganese chloride results in increased abundance of Manganese]] results in increased expression of G6PD mRNA (PMID 39836092)
- [manganese chloride results in increased abundance of Manganese] which results in decreased expression of GAA mRNA (PMID 39836092)
- [[sodium arsenite results in increased abundance of Arsenic] co-treated with [manganese chloride results in increased abundance of Manganese]] results in decreased expression of GAB1 mRNA (PMID 39836092)
- [[sodium arsenite results in increased abundance of Arsenic] co-treated with [manganese chloride results in increased abundance of Manganese]] results in increased expression of GABARAPL1 mRNA (PMID 39836092)
- [manganese chloride results in increased abundance of Manganese] which results in increased expression of GABARAPL2 mRNA (PMID 39836092)
- [[sodium arsenite results in increased abundance of Arsenic] co-treated with [manganese chloride results in increased abundance of Manganese]] results in increased expression of GABARAPL2 mRNA (PMID 39836092)
- [manganese chloride results in increased abundance of Manganese] which results in increased expression of GABBR2 protein (PMID 32659473)
- [manganese chloride results in increased abundance of Manganese] which results in increased expression of GABPB1 mRNA (PMID 39836092)
- [[sodium arsenite results in increased abundance of Arsenic] co-treated with [manganese chloride results in increased abundance of Manganese]] results in decreased expression of GABPB2 mRNA (PMID 39836092)
- [manganese chloride results in increased abundance of Manganese] which results in decreased expression of GABRA1 protein (PMID 32659473)
- [manganese chloride results in increased abundance of Manganese] which results in increased expression of GABRA5 mRNA (PMID 39836092)
- [[sodium arsenite results in increased abundance of Arsenic] co-treated with [manganese chloride results in increased abundance of Manganese]] results in increased expression of GABRA5 mRNA (PMID 39836092)
- [[sodium arsenite results in increased abundance of Arsenic] co-treated with [manganese chloride results in increased abundance of Manganese]] results in decreased expression of GABRQ mRNA (PMID 39836092)
- [[sodium arsenite results in increased abundance of Arsenic] co-treated with [manganese chloride results in increased abundance of Manganese]] results in increased expression of GADD45A mRNA (PMID 39836092)
- [manganese chloride results in increased abundance of Manganese] which results in increased expression of GAL mRNA (PMID 39836092)
- [[sodium arsenite results in increased abundance of Arsenic] co-treated with [manganese chloride results in increased abundance of Manganese]] results in increased expression of GAL mRNA (PMID 39836092)
- [manganese chloride results in increased abundance of Manganese] which results in increased expression of GALNT13 mRNA (PMID 39836092)
- [[sodium arsenite results in increased abundance of Arsenic] co-treated with [manganese chloride results in increased abundance of Manganese]] results in increased expression of GALNT13 mRNA (PMID 39836092)
- [[sodium arsenite results in increased abundance of Arsenic] co-treated with [manganese chloride results in increased abundance of Manganese]] results in decreased expression of GALNT16 mRNA (PMID 39836092)
- [[sodium arsenite results in increased abundance of Arsenic] co-treated with [manganese chloride results in increased abundance of Manganese]] results in decreased expression of GALNT2 mRNA (PMID 39836092)
- [[sodium arsenite results in increased abundance of Arsenic] co-treated with [manganese chloride results in increased abundance of Manganese]] results in decreased expression of GALNT7 mRNA (PMID 39836092)
- [[sodium arsenite results in increased abundance of Arsenic] co-treated with [manganese chloride results in increased abundance of Manganese]] results in decreased expression of GALT mRNA (PMID 39836092)
- [[sodium arsenite results in increased abundance of Arsenic] co-treated with [manganese chloride results in increased abundance of Manganese]] results in increased expression of GAR1 mRNA (PMID 39836092)
- [manganese chloride results in increased abundance of Manganese] which results in increased expression of GARNL3 mRNA (PMID 39836092)
- [[sodium arsenite results in increased abundance of Arsenic] co-treated with [manganese chloride results in increased abundance of Manganese]] results in decreased expression of GAS7 mRNA (PMID 39836092)
- [manganese chloride results in increased abundance of Manganese] which results in increased expression of GATB mRNA (PMID 39836092)
- [[sodium arsenite results in increased abundance of Arsenic] co-treated with [manganese chloride results in increased abundance of Manganese]] results in increased expression of GATB mRNA (PMID 39836092)
- [[sodium arsenite results in increased abundance of Arsenic] co-treated with [manganese chloride results in increased abundance of Manganese]] results in increased expression of GBE1 mRNA (PMID 39836092)
- [[sodium arsenite results in increased abundance of Arsenic] co-treated with [manganese chloride results in increased abundance of Manganese]] results in increased expression of GCFC2 mRNA (PMID 39836092)
- [manganese chloride results in increased abundance of Manganese] which results in decreased expression of GCLM mRNA (PMID 38503349)
- [[sodium arsenite results in increased abundance of Arsenic] co-treated with [manganese chloride results in increased abundance of Manganese]] results in increased expression of GCLM mRNA (PMID 39836092)
- [[sodium arsenite results in increased abundance of Arsenic] co-treated with [manganese chloride results in increased abundance of Manganese]] results in increased expression of GCNT2 mRNA (PMID 39836092)
- [[sodium arsenite results in increased abundance of Arsenic] co-treated with [manganese chloride results in increased abundance of Manganese]] results in decreased expression of GDPGP1 mRNA (PMID 39836092)
- [[sodium arsenite results in increased abundance of Arsenic] co-treated with [manganese chloride results in increased abundance of Manganese]] results in increased expression of GEMIN5 mRNA (PMID 39836092)
- [manganese chloride results in increased abundance of Manganese] which results in increased expression of GEMIN6 mRNA (PMID 39836092)
- [[sodium arsenite results in increased abundance of Arsenic] co-treated with [manganese chloride results in increased abundance of Manganese]] results in increased expression of GEMIN6 mRNA (PMID 39836092)
- [manganese chloride results in increased abundance of Manganese] which results in increased expression of GEN1 mRNA (PMID 39836092)
- [manganese chloride results in increased abundance of Manganese] which results in decreased expression of GET4 mRNA (PMID 39836092)
- [[sodium arsenite results in increased abundance of Arsenic] co-treated with [manganese chloride results in increased abundance of Manganese]] results in decreased expression of GET4 mRNA (PMID 39836092)
- [manganese chloride results in increased abundance of Manganese] which results in increased expression of GFM2 mRNA (PMID 39836092)
- [[sodium arsenite results in increased abundance of Arsenic] co-treated with [manganese chloride results in increased abundance of Manganese]] results in increased expression of GFM2 mRNA (PMID 39836092)
- [[sodium arsenite results in increased abundance of Arsenic] co-treated with [manganese chloride results in increased abundance of Manganese]] results in increased expression of GFOD2 mRNA (PMID 39836092)
- [manganese chloride results in increased abundance of Manganese] which results in decreased expression of GFOD3P mRNA (PMID 39836092)
- [[sodium arsenite results in increased abundance of Arsenic] co-treated with [manganese chloride results in increased abundance of Manganese]] results in decreased expression of GFOD3P mRNA (PMID 39836092)
- [[sodium arsenite results in increased abundance of Arsenic] co-treated with [manganese chloride results in increased abundance of Manganese]] results in increased expression of GFPT2 mRNA (PMID 39836092)
- [[sodium arsenite results in increased abundance of Arsenic] co-treated with [manganese chloride results in increased abundance of Manganese]] results in increased expression of GHITM mRNA (PMID 39836092)
- [[sodium arsenite results in increased abundance of Arsenic] co-treated with [manganese chloride results in increased abundance of Manganese]] results in decreased expression of GID8 mRNA (PMID 39836092)
- [[sodium arsenite results in increased abundance of Arsenic] co-treated with [manganese chloride results in increased abundance of Manganese]] results in increased expression of GLA mRNA (PMID 39836092)
- [manganese chloride results in increased abundance of Manganese] which results in decreased expression of GLI3 mRNA (PMID 39836092)
- [[sodium arsenite results in increased abundance of Arsenic] co-treated with [manganese chloride results in increased abundance of Manganese]] results in decreased expression of GLI3 mRNA (PMID 39836092)
- [[sodium arsenite results in increased abundance of Arsenic] co-treated with [manganese chloride results in increased abundance of Manganese]] results in increased expression of GLIPR1 mRNA (PMID 39836092)
- [[sodium arsenite results in increased abundance of Arsenic] co-treated with [manganese chloride results in increased abundance of Manganese]] results in decreased expression of GLIPR2 mRNA (PMID 39836092)
- [manganese chloride results in increased abundance of Manganese] which results in increased expression of GLS mRNA (PMID 39836092)
- [[sodium arsenite results in increased abundance of Arsenic] co-treated with [manganese chloride results in increased abundance of Manganese]] results in decreased expression of GLT8D1 mRNA (PMID 39836092)
- [manganese chloride results in increased abundance of Manganese] which results in increased expression of GLUD2 mRNA (PMID 39836092)
- [[sodium arsenite results in increased abundance of Arsenic] co-treated with [manganese chloride results in increased abundance of Manganese]] results in increased expression of GLUD2 mRNA (PMID 39836092)
- [[sodium arsenite results in increased abundance of Arsenic] co-treated with [manganese chloride results in increased abundance of Manganese]] results in decreased expression of GMEB1 mRNA (PMID 39836092)
- [[sodium arsenite results in increased abundance of Arsenic] co-treated with [manganese chloride results in increased abundance of Manganese]] results in increased expression of GMPPA mRNA (PMID 39836092)
- [manganese chloride results in increased abundance of Manganese] which results in increased expression of GNA11 mRNA (PMID 39836092)
- [[sodium arsenite results in increased abundance of Arsenic] co-treated with [manganese chloride results in increased abundance of Manganese]] results in decreased expression of GNAZ mRNA (PMID 39836092)
- [manganese chloride results in increased abundance of Manganese] which results in increased expression of GNG10 mRNA (PMID 39836092)
- [manganese chloride results in increased abundance of Manganese] which results in increased expression of GNG12 mRNA (PMID 39836092)
- [manganese chloride results in increased abundance of Manganese] which results in decreased expression of GNG7 mRNA (PMID 39836092)
- [[sodium arsenite results in increased abundance of Arsenic] co-treated with [manganese chloride results in increased abundance of Manganese]] results in decreased expression of GNG7 mRNA (PMID 39836092)
- [manganese chloride results in increased abundance of Manganese] which results in increased expression of GNL2 mRNA (PMID 39836092)
- [[sodium arsenite results in increased abundance of Arsenic] co-treated with [manganese chloride results in increased abundance of Manganese]] results in increased expression of GNL2 mRNA (PMID 39836092)
- [[sodium arsenite results in increased abundance of Arsenic] co-treated with [manganese chloride results in increased abundance of Manganese]] results in increased expression of GNL3L mRNA (PMID 39836092)
- [manganese chloride results in increased abundance of Manganese] which results in increased expression of GNPDA2 mRNA (PMID 39836092)
- [[sodium arsenite results in increased abundance of Arsenic] co-treated with [manganese chloride results in increased abundance of Manganese]] results in increased expression of GNPDA2 mRNA (PMID 39836092)
- [[sodium arsenite results in increased abundance of Arsenic] co-treated with [manganese chloride results in increased abundance of Manganese]] results in increased expression of GOLGA4 mRNA (PMID 39836092)
- [manganese chloride results in increased abundance of Manganese] which results in decreased expression of GOLGA6L3P mRNA (PMID 39836092)
- [[sodium arsenite results in increased abundance of Arsenic] co-treated with [manganese chloride results in increased abundance of Manganese]] results in decreased expression of GOLGB1 mRNA (PMID 39836092)
- [[sodium arsenite results in increased abundance of Arsenic] co-treated with [manganese chloride results in increased abundance of Manganese]] results in increased expression of GPATCH4 mRNA (PMID 39836092)
- [manganese chloride results in increased abundance of Manganese] which results in increased expression of GPBP1L1 mRNA (PMID 39836092)
- [[sodium arsenite results in increased abundance of Arsenic] co-treated with [manganese chloride results in increased abundance of Manganese]] results in increased expression of GPC1 mRNA (PMID 39836092)
- [manganese chloride results in increased abundance of Manganese] which results in decreased expression of GPCPD1 mRNA (PMID 39836092)
- [[sodium arsenite results in increased abundance of Arsenic] co-treated with [manganese chloride results in increased abundance of Manganese]] results in decreased expression of GPCPD1 mRNA (PMID 39836092)
- [manganese chloride results in increased abundance of Manganese] which results in decreased expression of GPHN mRNA (PMID 39836092)
- [[sodium arsenite results in increased abundance of Arsenic] co-treated with [manganese chloride results in increased abundance of Manganese]] results in decreased expression of GPHN mRNA (PMID 39836092)
- [manganese chloride results in increased abundance of Manganese] which results in decreased expression of GPKOW mRNA (PMID 39836092)
- [[sodium arsenite results in increased abundance of Arsenic] co-treated with [manganese chloride results in increased abundance of Manganese]] results in increased expression of GPN2 mRNA (PMID 39836092)
- [[sodium arsenite results in increased abundance of Arsenic] co-treated with [manganese chloride results in increased abundance of Manganese]] results in increased expression of GPR176 mRNA (PMID 39836092)
- [manganese chloride results in increased abundance of Manganese] which results in decreased expression of GPR3 mRNA (PMID 39836092)
- [[sodium arsenite results in increased abundance of Arsenic] co-treated with [manganese chloride results in increased abundance of Manganese]] results in increased expression of GPRC5B mRNA (PMID 39836092)
- [[sodium arsenite results in increased abundance of Arsenic] co-treated with [manganese chloride results in increased abundance of Manganese]] results in decreased expression of GPX1 mRNA (PMID 39836092)
- [[sodium arsenite results in increased abundance of Arsenic] co-treated with [manganese chloride results in increased abundance of Manganese]] results in decreased expression of GPX4 mRNA (PMID 39836092)
- [manganese chloride results in increased abundance of Manganese] which results in increased expression of GPX8 mRNA (PMID 39836092)
- [[sodium arsenite results in increased abundance of Arsenic] co-treated with [manganese chloride results in increased abundance of Manganese]] results in increased expression of GPX8 mRNA (PMID 39836092)
- [[sodium arsenite results in increased abundance of Arsenic] co-treated with [manganese chloride results in increased abundance of Manganese]] results in decreased expression of GRAMD1C mRNA (PMID 39836092)
- [[sodium arsenite results in increased abundance of Arsenic] co-treated with [manganese chloride results in increased abundance of Manganese]] results in increased expression of GREM1 mRNA (PMID 39836092)
- [[sodium arsenite results in increased abundance of Arsenic] co-treated with [manganese chloride results in increased abundance of Manganese]] results in decreased expression of GRHPR mRNA (PMID 39836092)
- [[sodium arsenite results in increased abundance of Arsenic] co-treated with [manganese chloride results in increased abundance of Manganese]] results in increased expression of GRINA mRNA (PMID 39836092)
- [[sodium arsenite results in increased abundance of Arsenic] co-treated with [manganese chloride results in increased abundance of Manganese]] results in increased expression of GRIPAP1 mRNA (PMID 39836092)
- [[sodium arsenite results in increased abundance of Arsenic] co-treated with [manganese chloride results in increased abundance of Manganese]] results in increased expression of GRK6 mRNA (PMID 39836092)
- [[sodium arsenite results in increased abundance of Arsenic] co-treated with [manganese chloride results in increased abundance of Manganese]] results in increased expression of GRPEL1 mRNA (PMID 39836092)
- [[sodium arsenite results in increased abundance of Arsenic] co-treated with [manganese chloride results in increased abundance of Manganese]] results in increased expression of GRWD1 mRNA (PMID 39836092)
- [[sodium arsenite results in increased abundance of Arsenic] co-treated with [manganese chloride results in increased abundance of Manganese]] results in increased expression of GSK3A mRNA (PMID 39836092)
- [manganese chloride results in increased abundance of Manganese] which results in decreased expression of GSN mRNA (PMID 39836092)
- [[sodium arsenite results in increased abundance of Arsenic] co-treated with [manganese chloride results in increased abundance of Manganese]] results in decreased expression of GSN mRNA (PMID 39836092)
- [manganese chloride results in increased abundance of Manganese] which results in increased expression of GSR mRNA (PMID 39836092)
- [[sodium arsenite results in increased abundance of Arsenic] co-treated with [manganese chloride results in increased abundance of Manganese]] results in increased expression of GSR mRNA (PMID 39836092)
- [manganese chloride results in increased abundance of Manganese] which results in increased expression of GSTA4 mRNA (PMID 39836092)
- [[sodium arsenite results in increased abundance of Arsenic] co-treated with [manganese chloride results in increased abundance of Manganese]] results in increased expression of GSTA4 mRNA (PMID 39836092)
- [[sodium arsenite results in increased abundance of Arsenic] co-treated with [manganese chloride results in increased abundance of Manganese]] results in increased expression of GTF2B mRNA (PMID 39836092)
- [manganese chloride results in increased abundance of Manganese] which results in increased expression of GTF2E1 mRNA (PMID 39836092)
- [[sodium arsenite results in increased abundance of Arsenic] co-treated with [manganese chloride results in increased abundance of Manganese]] results in increased expression of GTF2E1 mRNA (PMID 39836092)
- [[sodium arsenite results in increased abundance of Arsenic] co-treated with [manganese chloride results in increased abundance of Manganese]] results in decreased expression of GTF2IRD1 mRNA (PMID 39836092)
- [[sodium arsenite results in increased abundance of Arsenic] co-treated with [manganese chloride results in increased abundance of Manganese]] results in increased expression of GTF3C3 mRNA (PMID 39836092)
- [[sodium arsenite results in increased abundance of Arsenic] co-treated with [manganese chloride results in increased abundance of Manganese]] results in increased expression of GTF3C6 mRNA (PMID 39836092)
- [[sodium arsenite results in increased abundance of Arsenic] co-treated with [manganese chloride results in increased abundance of Manganese]] results in increased expression of GTPBP4 mRNA (PMID 39836092)
- [[sodium arsenite results in increased abundance of Arsenic] co-treated with [manganese chloride results in increased abundance of Manganese]] results in decreased expression of GTSE1 mRNA (PMID 39836092)
